A drug

[Properties]
* Formula: C20H15NO3
* Exact mass: 317.1052
* Mol weight: 317.34

[Efficacy]
* Laxative (cathartic)

[Interactions]
* Drug interaction

[Class]
* Gastrointestinal agent
* DG01770  Laxative

This drug is Oxyphenisatine (INN).
KEGG drug D08326
Also called: Isaphen (TN)

[Classification]
* Anatomical Therapeutic Chemical (ATC) classification > A ALIMENTARY TRACT AND METABOLISM > A06 DRUGS FOR CONSTIPATION > A06A DRUGS FOR CONSTIPATION > A06AB Contact laxatives > A06AB01 Oxyphenisatine
* Drug groups > Gastrointestinal agent > DG01770  Laxative > DG00068  Oxyphenisatine

[Comment]
* ATC code: A06AB01
* Chemical structure group: DG00068

[Cross-references]
* CAS: 125-13-3
* PubChem: 96025013
* LigandBox: D08326
* NIKKAJI: J10.053F
